Glucose-6-phosphate isomerase (gene PGI, UniProt Q9ZK49, HMDBP13175); also called GPI, Phosphoglucose isomerase, Phosphohexose isomerase, PGI, PHI

Organism: Helicobacter pylori J99
EC: 5.3.1.9
Domains: PGI (PF00342)

Reactions
Glucose 6-phosphate = Fructose 6-phosphate (experimental data)
Glucose 6-phosphate = beta-D-Glucose 6-phosphate (experimental data; R02739)
Glucose 6-phosphate = Beta-D-Fructose 6-phosphate (experimental data; R02740)
beta-D-Glucose 6-phosphate = Beta-D-Fructose 6-phosphate (experimental data; R03321)

Pathways
Amino sugar and nucleotide sugar metabolism (map00520); Biosynthesis of secondary metabolites (map01110); Carbon metabolism (map01200); glycolysis; Glycolysis / Gluconeogenesis (map00010); Microbial metabolism in diverse environments (map01120); Pentose phosphate pathway (map00030); Starch and sucrose metabolism (map00500)

Gene Ontology
Biological process: gluconeogenesis; glycolysis
Cellular component: cytoplasm
Molecular function: glucose-6-phosphate isomerase activity

References
PMID 9923682